Reaction: Unknown (MNXM1104963) + NADP(+) (MNXM5) = NADPH (MNXM738702) + 1-phenylpropan-1-one (MNXM78231)
Not balanced or not checked.
Compounds:
- Unknown (MNXM1104963; sabiorkM:7)
- NADP(+) (MNXM5; chebi:58349), C21H25N7O17P3, charge -3, SMILES NC(=O)C1=CC=C[N+]([C@@H]2O[C@H](COP(=O)([O-])OP(=O)([O-])OC[C@H]3O[C@@H](N4C=NC5=C4N=CN=C5N)[C@H](OP(=O)([O-])[O-])[C@@H]3O)[C@@H](O)[C@H]2O)=C1
- NADPH (MNXM738702; chebi:57783), C21H26N7O17P3, charge -4, SMILES NC(=O)C1=CN([C@@H]2O[C@H](COP(=O)([O-])OP(=O)([O-])OC[C@H]3O[C@@H](N4C=NC5=C4N=CN=C5N)[C@H](OP(=O)([O-])[O-])[C@@H]3O)[C@@H](O)[C@H]2O)C=CC1
- 1-phenylpropan-1-one (MNXM78231; chebi:425902), C9H10O, charge 0, SMILES CCC(=O)C1=CC=CC=C1

The same reaction in each source database:
- SABIO-RK: H+ + NADPH + Propiophenone = Unknown + NADP+

Names: sepiapterin reductase (L-erythro-7,8-dihydrobiopterin forming)
EC numbers: 1.1.1.153 (sepiapterin reductase (L-erythro-7,8-dihydrobiopterin forming))
Source identifiers: SABIO-RK 9570
MetaNetX MNXR133808
